CHMP1B
Organism: Homo sapiens

Complexes listed under this subunit:
CHMP1B x26 [PDB; PDB:6tz9]
CHMP1B x2, VTA1 x2 [PDB; PDB:4txq]
CHMP1B x6, SPAST x6 [PDB; PDB:3eab]
CHMP1B, VTA1, CHMP5 [PDB; PDB:4txr]
IST1 x34, CHMP1B x34 [PDB; PDB:8v2s, PDB:8v2q, PDB:3jc1, PDB:8v2r, PDB:6tz4, PDB:6tz5, PDB:6e8g]